Relations of Homo sapiens MIR193A in Comparative Toxicogenomics Database, through Pathway Commons

MIR193A is affected by 17beta-estradiol [PMID 22403704]; 2,3,7,8-tetrachlorodibenzodioxine [PMID 30096437]; Aroclor 1254 [PMID 27481218]; Arsenic Trioxide [PMID 22072212]; DDT [PMID 22403704]; Licochalcone B [PMID 33647349]; arsenite(3-) [PMID 22728250]; crocidolite asbestos [PMID 32311379]; doxorubicin [PMID 26842497]; hydrogen peroxide [PMID 26339600]; paracetamol [PMID 23358195, 25092309, 28545106]; pentanal [PMID 26079696]; potassium bromate [PMID 30559759]; propanal [PMID 26079696]; triclosan [PMID 30510588]; valproic acid [PMID 29154799]; zirconium atom [PMID 27611787].